WDR77 (WD repeat domain 77)
Signalling relations curated in SPIKE. Organism: Homo sapiens.

Interacts with: UBE2F (Y2H) [PMID 19549727]; YWHAZ [PMID 15324660]; YWHAB [PMID 15324660]; CTDP1 [PMID 15670829]; YWHAQ [PMID 15324660]